RIN3: innate immunity interactions
Curated in InnateDB. Organism: Homo sapiens.

PLCG1 interacts with RIN3 (physical association). pull down, epithelial cell, embryonic kidney cell line, PMID 17474147; peptide array, PMID 17474147